Retinoic acid receptors-mediated signaling
Signed pathway graph from NCI-PID. Organism: Homo sapiens.

- 9cRA activates or gives rise to (+) 9cRA
- RARS activates or gives rise to (+) AKT1
- MAPK8 activates or gives rise to (+) RARA; RXRA
- RXRs/RARs activates transcription of (+) NRIP1
- MAPK14 activates or gives rise to (+) RARs/AIB1/Cbp/p300/PCAF/9cRA
- RBP1 inhibits (-) AKT1
- CRBP1/9-cic-RA is a complex of RBP1, 9cRA
- RXRs/RARs/NRIP1/9cRA is a complex of 9cRA, NRIP1, SMRT (N-CoR2), RXRs/RARs
- RXRs/RARs/NRIP1/9cRA/HDAC3 is a complex of HDAC1, HDAC3, RXRs/RARs/NRIP1/9cRA
- RXRs/RARs/NRIP1/9cRA/HDAC1 is a complex of HDAC1, HDAC3, RXRs/RARs/NRIP1/9cRA
- response to UV activates or gives rise to (+) RARA; RXRA
- CDC2 activates or gives rise to (+) RXRA
- MAPK3 activates or gives rise to (+) RXRA
- RARs/Src-1/Cbp/p300/PCAF/9cRA is a complex of 9cRA, Cbp/p300/PCAF, NCOA1, RARS
- RARs/TIF2/Cbp/p300/PCAF/9cRA is a complex of 9cRA, Cbp/p300/PCAF, NCOA2, RARS
- RARs/AIB1/Cbp/p300/PCAF/9cRA is a complex of 9cRA, Cbp/p300/PCAF, NCOA3, RARS
- RARs/AIB1/Cbp/p300/PCAF/9cRA activates or gives rise to (+) RARs/AIB1/Cbp/p300/PCAF/9cRA
- RARs/AIB1/Cbp/p300/PCAF/9cRA promotes (+) proteasomal ubiquitin-dependent protein catabolic process (process)
- RAR gamma1/9cRA is a complex of PRKACA, 9cRA, Rar gamma1
- RAR gamma2/9cRA is a complex of MAPK14, TFIIH, PRKACA, 9cRA, Rar gamma2
- RAR gamma2/9cRA promotes (+) proteasomal ubiquitin-dependent protein catabolic process (process)
- negative regulation of phosphoinositide 3-kinase cascade activates or gives rise to (+) AKT1
- AKT1 activates or gives rise to (+) RAR alpha/RXRs
- RAR alpha/RXRs activates or gives rise to (+) RAR alpha/RXRs
- RARA is released or formed from PRKCG, PRKCA, RAR alpha/RXRs
- RARA promotes (+) proteasomal ubiquitin-dependent protein catabolic process (process)
- RAR alpha/9cRA is a complex of PRKACA, TFIIH, 9cRA, RARA
- RAR alpha/9cRA/Cyclin H is a complex of TFIIH, RXRA, RAR alpha/9cRA/Cyclin H, CCNH, RAR alpha/9cRA
- RAR alpha/9cRA/Cyclin H promotes (+) positive regulation of DNA binding (process)
- RAR alpha/Jnk1 is a complex of MAPK8, RARA
- RXRs is released or formed from RAR alpha/RXRs
- VDR/VDR/Vit D3 is a complex of VDR/VDR/DNA, Vit D3, RXRs
- RXRs/VDR/DNA/Vit D3 is a complex of VDR/VDR/DNA, Vit D3, RXRs
- RXRs/RXRs/DNA/9cRA is a complex of 9cRA, RXRs/VDR/DNA/Vit D3
- VDR/Vit D3/DNA is a complex of 9cRA, RXRs/VDR/DNA/Vit D3
- RXRs/RARs/SMRT(N-CoR2)/9cRA is a complex of AKT1, ERK1-2-active, 9cRA, NRIP1, SMRT (N-CoR2), RXRs/RARs

Genes (19): AKT1, CCNH, HDAC1, HDAC3, MAPK14, MAPK3, MAPK8, NCOA1, NCOA2, NCOA3, NRIP1, PRKACA, PRKCA, PRKCG, RARA, RARS1, RBP1, RXRA, VDR